ABHD5, abhydrolase domain containing 5 (Macaca mulatta)

Lipid-related gene in the LIPID MAPS Proteome Database (LMP013677). Gene ID 716821. UniProt F6SHS5.

Map Location: chromosome:2
GO function: lysophosphatidic acid acyltransferase activity (IEA)
GO process: negative regulation of sequestering of triglyceride (IEA); phosphatidic acid biosynthetic process (IEA); positive regulation of lipoprotein lipase activity (IEA); positive regulation of triglyceride catabolic process (IEA)
GO component: cytosol (IEA); lipid particle (IEA); nucleus (IEA)
Domains: Alpha/Beta hydrolase fold; Alpha/beta hydrolase fold-1